Possible Homo sapiens genes, matched automatically to the figure's text: DPEP1, FLT3, MPPE1, CUX1, NPPA, CDK1, POLD1

Caption: Simplified scheme of DC ontogeny. DC arise from HSC that give rise to MP and LP. MP are further differentiated into MDP that can differentiate into CDP and monocytes. CDP differentiate further into pDC or pre-cDC. LP can also give rise to pDC, although this ontogenic pathway is not completely elucidated. Once in the blood, pre-cDC give rise to two of the main DC subtypes: cDC1 and cDC2. Both pDC and cDC can migrate from the blood to lymphoid and non-lymphoid tissues. HSC, hematopoietic stem cell; MP, myeloid precursors; LP, lymphoid precursors; MDP, macrophage-DC precursors; CDP, common DC precursors; pre-cDC, pre-classical dendritic cells; pDC, plasmacytoid dendritic cells; cDCs, conventional dendritic cells; FLT3, Fms-Related Tyrosine Kinase 3.
Paper: Human Dendritic Cells: Their Heterogeneity and Clinical Application Potential in Cancer Immunotherapy. Thiago A. Patente, et al. Front Immunol. 2018;9:3176. PMC6348254, F3
Pathway figure: Simplified scheme of DC ontogeny
